Pathway figure: Tyrosine phosphorylation can regulate YAP localization/activity
Paper: The Hippo Pathway and YAP Signaling: Emerging Concepts in Regulation, Signaling, and Experimental Targeting Strategies With Implications for Hepatobiliary Malignancies. Nathan Werneburg, et al. Gene Expr. 2020;20(1):67-74. PMC7284105, F3

Caption: Tyrosine phosphorylation can regulate YAP localization/activity. Tyrosine phosphorylation of YAP via Src family kinases (SFK) is demonstrated, which inhibits binding to exportin-1 (XPO1). The role of phosphatases in regulating YAP activity/localization has yet to be determined.
